Equation: ATP + H2O = ADP + phosphate + H(+)
Participants:
- ATP [ATP(4−)]: CHEBI:30616; formula C10H12N5O13P3, charge -4; SMILES Nc1ncnc2c1ncn2[C@@H]1O[C@H](COP(=O)([O-])OP(=O)([O-])OP(=O)([O-])[O-])[C@@H](O)[C@H]1O
- H2O [water]: CHEBI:15377; formula H2O, charge 0; SMILES O
- ADP [ADP(3−)]: CHEBI:456216; formula C10H12N5O10P2, charge -3; SMILES Nc1ncnc2c1ncn2[C@@H]1O[C@H](COP(=O)([O-])OP(=O)([O-])[O-])[C@@H](O)[C@H]1O
- phosphate [hydrogenphosphate]: CHEBI:43474; formula HO4P, charge -2; SMILES O=P([O-])([O-])O
- H(+) [hydron]: CHEBI:15378; formula H, charge 1; SMILES [H+]
Reaction SMILES (left to right): NC1=NC=NC2=C1N=CN2[C@@H]1O[C@H](COP(=O)([O-])OP(=O)([O-])OP(=O)([O-])[O-])[C@@H](O)[C@H]1O.[H]O[H]>>NC1=NC=NC2=C1N=CN2[C@@H]1O[C@H](COP(=O)([O-])OP(=O)([O-])[O-])[C@@H](O)[C@H]1O.O=P([O-])([O-])O.[H+]
Status: approved, chemically balanced.
Specific form of: a ribonucleoside 5'-triphosphate + H2O = a ribonucleoside 5'-diphosphate + phosphate + H(+) (RHEA:23680)

- Klebsiella pneumoniae subsp. pneumoniae (strain ATCC 700721 / MGH 78578): ruvB (A6TB30; by sequence model); priA (A6TGC5; experimental; PMID:24379377, PMID:34639195); rhlB (A6TGG9; by sequence model)
- Kluyveromyces lactis (strain ATCC 8585 / CBS 2359 / DSM 70799 / NBRC 1267 / NRRL Y-1140 / WM37) (Yeast) (Candida sphaerica): ACT (P17128; by similarity); GRP78 (P22010; by similarity); CHL1 (Q6CIF0; by similarity); DBP10 (Q6CIR0); DBP2 (Q6CIV2); SWR1 (Q6CJ38; by similarity); RAD5 (Q6CJM4; physiological direction left-to-right; experimental; PMID:33436623); DBP5 (Q6CJU1); DRS1 (Q6CJV1); DBP7 (Q6CK32); PRP5 (Q6CKI1); DBP6 (Q6CKZ4); DED1 (Q6CLR3); SUB2 (Q6CM95); SPB4 (Q6CN92; by similarity); INO80 (Q6CNY4; by similarity); PEX6 (Q6CPV1; physiological direction left-to-right; by similarity); SSB1 (Q6CQ83; by similarity); MSS116 (Q6CQA1); RVB1 (Q6CQA9); MPH1 (Q6CQX2; by similarity); DBP4 (Q6CRF4); ROK1 (Q6CSW1); DHH1 (Q6CSZ7); RVB2 (Q6CT29); DBP3 (Q6CT46); PRP28 (Q6CT49); RRP3 (Q6CT85; by similarity); MAK5 (Q6CTN7); KU70 (Q6CUB4); DBP9 (Q6CUI6); MRH4 (Q6CWQ5); FAL1 (Q6CX73); HAS1 (Q6CXB7); TIF1 (Q6CXT4); DBP8 (Q6CXW0)
- Kokobera virus (KOKV): (Q32ZD5; experimental; PMID:18004778)
- Kunjin virus (strain MRM61C): (P14335; experimental; PMID:17658551)
- Magnetospirillum gryphiswaldense (strain DSM 6361 / JCM 21280 / NBRC 15271 / MSR-1): ftsZ-like (Q3BK72; experimental; PMID:20023033); mamK (Q6NE59; experimental; PMID:22586444)
- Mayaro virus (strain Brazil) (MAYV): (Q8QZ73; experimental; PMID:34944018)
- Methanocaldococcus jannaschii (strain ATCC 43067 / DSM 2661 / JAL-1 / JCM 10045 / NBRC 100440) (Methanococcus jannaschii): MJ0294 (Q57742; by similarity); MJ0363 (Q57809; by similarity); rio1 (Q57886; by similarity); MJ0669 (Q58083); MJ0942 (Q58352; by similarity); MJ0961 (Q58371; by similarity); MJ1050 (Q58450; by sequence model); hel308 (Q58524; by sequence model); pan (Q58576; physiological direction left-to-right; experimental; PMID:10473546, PMID:10692374); MJ1226 (Q58623); herA (Q58824; by similarity); MJ1489 (Q58884; by similarity); MJ1494 (Q58889; physiological direction left-to-right; by similarity); MJ1505 (Q58900); rgy (Q58907; by sequence model); MJ1565 (Q58960; by similarity); MJECL08 (Q60270; by similarity); MJECL13 (Q60275; by similarity)
- Methanopyrus kandleri (strain AV19 / DSM 6324 / JCM 9639 / NBRC 100938): rgyB (F1SVH1; experimental; PMID:8157633, PMID:9153263); MK1060 (Q8TWH4; by sequence model); pan (Q8TX03; physiological direction left-to-right; by sequence model)
- Methanothermobacter thermautotrophicus (strain ATCC 29096 / DSM 1053 / JCM 10044 / NBRC 100330 / Delta H) (Methanobacterium thermoautotrophicum): pan (O26824; physiological direction left-to-right; by sequence model); hel308 (O26901; experimental; PMID:15994460, PMID:17991488, PMID:28738244); MTH_1011 (O27092; physiological direction left-to-right; by similarity); MTH_1619 (O27656; by sequence model); lhr (O27830; curator inference; PMID:32706021)
- Murine minute virus (strain MVM prototype) (MVM) (Murine minute virus (strain MVM(p))): NS1 (P03134; experimental; PMID:12050365, PMID:1833878)
- Murray valley encephalitis virus (strain MVE-1-51) (MVEV): (P05769; experimental; PMID:19793813)
- Mus musculus (Mouse): Afg2b (A0A7N9VSG0; by similarity); Dhx8 (A2A4P0; by similarity); Chd5 (A2A8L1; by similarity); Chd7 (A2AJK6; by similarity); Setx (A2AKX3; by similarity); Chd6 (A3KFM7; by similarity); Ythdc2 (B2RR83; experimental; PMID:29360036); Hfm1 (D3Z4R1; by similarity); Ascc3 (E9PZJ8; by similarity); Chd2 (E9PZM4; by similarity); Rnf213 (E9Q555; physiological direction left-to-right; experimental; PMID:32573437); Ercc6 (F8VPZ5; by similarity); Fignl2 (J3QK54; by similarity); Ercc2 (O08811; by similarity); Wrn (O09053; experimental; PMID:17229737); Dhx15 (O35286; by similarity); Abca4 (O35600; by similarity); Get3 (O54984; by similarity); Entpd2 (O55026; physiological direction left-to-right; experimental; PMID:18404504, PMID:9624117); Dhx9 (O70133; by similarity); Blm (O88700; experimental; PMID:9655940); Yme1l1 (O88967; physiological direction left-to-right; by similarity); Hsp90aa1 (P07901; by similarity); Hsp90b1 (P08113; physiological direction left-to-right; experimental; PMID:20865800); Alpl (P09242; physiological direction left-to-right; experimental; PMID:19874193); Eif4a2 (P10630); Tcp1 (P11983; by similarity); D1Pas1 (P16381); Hspa5 (P20029; by similarity); Xrcc6 (P23475; physiological direction left-to-right; by similarity); Mcm3 (P25206; physiological direction left-to-right; by similarity); Cftr (P26361; physiological direction left-to-right; by similarity); Xrcc5 (P27641; physiological direction left-to-right; by similarity); Kif5c (P28738; by similarity); Kif3a (P28741; by similarity); Hspa9 (P38647; physiological direction left-to-right; by similarity); Chd1 (P40201; by similarity); Ighmbp2 (P40694; by similarity); Cct8 (P42932; by similarity); Nsf (P46460); Vps4b (P46467); Ercc3 (P49135; by similarity); Mcm4 (P49717; physiological direction left-to-right; experimental; PMID:10567526, PMID:12207017); Mcm5 (P49718; physiological direction left-to-right; by similarity); Pms2 (P54279; physiological direction left-to-right; by similarity); Ddx6 (P54823; by similarity); Entpd1 (P55772; physiological direction left-to-right; by similarity); Ruvbl1 (P60122; physiological direction left-to-right; by similarity); Actb (P60710; by similarity); Eif4a1 (P60843); Abce1 (P61222; by similarity); Acta2 (P62737; by similarity); Hspa8 (P63017; by similarity); Actg1 (P63260; by similarity); Actg2 (P63268; by similarity); Actc1 (P68033; by similarity); Acta1 (P68134; by similarity); Smpdl3a (P70158; physiological direction left-to-right; experimental; PMID:26792860); Rad54l (P70270; physiological direction left-to-right; by similarity); Rad50 (P70388; by similarity); Cct7 (P80313; by similarity); Cct2 (P80314; by similarity); Cct4 (P80315; by similarity); Cct5 (P80316; by similarity); Cct6a (P80317; by similarity); Cct3 (P80318; by similarity); Mcm2 (P97310; physiological direction left-to-right; by similarity); Mcm6 (P97311; physiological direction left-to-right; experimental; PMID:10567526); G3bp1 (P97855; by similarity); Vcp (Q01853; by similarity); Smarcad1 (Q04692; physiological direction left-to-right; by similarity); Rad51 (Q08297; physiological direction left-to-right; by similarity); Chd8 (Q09XV5; by sequence model); Rtel1 (Q0VGM9; by sequence model); Zgrf1 (Q0VGT4; by similarity); Tdrd9 (Q14BI7; curator inference; PMID:28633017); Mcm9 (Q2KHI9; by similarity); Helq (Q2VPA6; by similarity); Entpd7 (Q3TCT4; experimental; PMID:23241884); Smarca4 (Q3TKT4; physiological direction left-to-right; by similarity); Atp13a5 (Q3TYU2); Spg7 (Q3ULF4; physiological direction left-to-right; by similarity); Afg2a (Q3UMC0; physiological direction left-to-right; by similarity); Ddx49 (Q4FZF3; by similarity); Ddx17 (Q501J6; by similarity); Ddx46 (Q569Z5); Pex1 (Q5BL07; physiological direction left-to-right; by similarity); Ttf2 (Q5NC05; physiological direction left-to-right; by similarity); Brip1 (Q5SXJ3; by similarity); Atp13a4 (Q5XF90); Clpb (Q60649; by similarity); Hells (Q60848; physiological direction left-to-right; experimental; PMID:22946062); Cct6b (Q61390; by similarity); Ddx4 (Q61496; curator inference; PMID:28633017); Ddx19a (Q61655; by similarity); Ddx5 (Q61656); Atrx (Q61687; by similarity); Dmc1 (Q61880; physiological direction left-to-right; experimental; PMID:17639081, PMID:32610038); Mcm7 (Q61881; physiological direction left-to-right; experimental; PMID:12207017); Ddx3y (Q62095); Ddx3x (Q62167; by similarity); Morc2a (Q69ZX6; by similarity); Ddx11 (Q6AXC6; by similarity); Helz (Q6DFV5; physiological direction left-to-right; by similarity); Smarca2 (Q6DIC0; physiological direction left-to-right; by similarity); Helb (Q6NVF4; experimental; PMID:3038170, PMID:2966639); Zranb3 (Q6NZP1; physiological direction left-to-right; by similarity); Ddx31 (Q6NZQ2; physiological direction left-to-right; by similarity); Skic2 (Q6NZR5; by similarity); Snrnp200 (Q6P4T2; by similarity); Dhx57 (Q6P5D3); Smchd1 (Q6P5D8; experimental; PMID:26391951, PMID:27059856); Ddx51 (Q6P9R1); Hltf (Q6PCN7; physiological direction left-to-right; by similarity); Chd4 (Q6PDQ2; by similarity); Dhx40 (Q6PE54); Rad54b (Q6PFE3; physiological direction left-to-right; by similarity); Smarca1 (Q6PGB8; physiological direction left-to-right; by similarity); Dhx29 (Q6PGC1; by sequence model); Rigi (Q6Q899; physiological direction left-to-right; by similarity); Ddx55 (Q6ZPL9; by similarity); Ino80 (Q6ZPV2; by similarity); Dna2 (Q6ZQJ5; by similarity); Recql4 (Q75NR7); Pif1 (Q80SX8; by sequence model); Dhx33 (Q80VY9); Ddx10 (Q80Y44); Supv3l1 (Q80YD1; by similarity); Ddx42 (Q810A7; by similarity); Entpd3 (Q8BFW6; physiological direction left-to-right; experimental; PMID:15130768); Rhot1 (Q8BG51; physiological direction left-to-right; by similarity); Fancm (Q8BGE5; by similarity); Ercc6l (Q8BHK9; by similarity); Smarcal1 (Q8BJL0; physiological direction left-to-right; by similarity); Fignl1 (Q8BPY9; experimental; PMID:39636933); Chd9 (Q8BYH8; by similarity); Dhx32 (Q8BZS9); Morc2b (Q8C5W4; by similarity); Atad2 (Q8CDM1); Aqr (Q8CFQ3; by similarity); Lonp1 (Q8CGK3; physiological direction left-to-right; by similarity); Polq (Q8CGS6; experimental; PMID:25275444); Twnk (Q8CIW5; by similarity); Rhot2 (Q8JZN7; physiological direction left-to-right; by similarity); Afg3l2 (Q8JZQ2; physiological direction left-to-right; by similarity); Entpd8 (Q8K0L2; physiological direction left-to-right; experimental; PMID:15122917); Fbh1 (Q8K2I9; by similarity); Ddx52 (Q8K301); Ddx18 (Q8K363); Myo3a (Q8K3H5; by similarity); Ddx54 (Q8K4L0); Znfx1 (Q8R151; physiological direction left-to-right; by similarity); Nlrp3 (Q8R4B8; physiological direction left-to-right; experimental; PMID:34861190); Ifih1 (Q8R5F7; physiological direction left-to-right; by similarity); Swsap1 (Q8VCI7; by similarity); Ak6 (Q8VCP8; by sequence model); Ddx39a (Q8VDW0); Vps4a (Q8VEJ9; by similarity); Dhx36 (Q8VHK9; by similarity); Recql5 (Q8VID5; by similarity); Eif4a3 (Q91VC3; by similarity); Ddx41 (Q91VN6; by similarity); Ddx1 (Q91VR5; physiological direction left-to-right; by similarity); Wrnip1 (Q91XU0; by similarity); Smarca5 (Q91ZW3; physiological direction left-to-right; by similarity); Afg3l1 (Q920A7; physiological direction left-to-right; by similarity); Ddx27 (Q921N6); Riok1 (Q922Q2; by similarity); Atad3a (Q925I1; physiological direction left-to-right; by similarity); Myo5a (Q99104; physiological direction left-to-right; by similarity); Dhx58 (Q99J87; physiological direction left-to-right; by similarity); Pex6 (Q99LC9; physiological direction left-to-right; by similarity); Ddx50 (Q99MJ9; by similarity); Rad54l2 (Q99NG0; experimental; PMID:12058073); Dhx30 (Q99PU8; experimental; PMID:25219788); Ntpcr (Q9CQA9; physiological direction left-to-right; by similarity); Ddx28 (Q9CWT6); Tdrd12 (Q9CWU0); Mcm8 (Q9CWV1; by similarity); Ddx47 (Q9CWX9); Chd1l (Q9CXF7; physiological direction left-to-right; by similarity); Bcs1l (Q9CZP5; physiological direction left-to-right; by similarity); Mtrex (Q9CZU3; physiological direction left-to-right; by similarity); Ddx56 (Q9D0R4); Paat (Q9D2Q3; physiological direction left-to-right; by similarity); Ddx59 (Q9DBN9); Dhx34 (Q9DBV3); Upf1 (Q9EPU0; by similarity); Tor1a (Q9ER39); Tor1b (Q9ER41); Ddx24 (Q9ESV0); Clpx (Q9JHS4; physiological direction left-to-right; experimental; PMID:10347188); Ddx21 (Q9JIK5; physiological direction left-to-right; by similarity); Ddx20 (Q9JJY4; physiological direction left-to-right; by similarity); Ddx25 (Q9QY15); Ruvbl2 (Q9WTM5; physiological direction left-to-right; by similarity); Recql (Q9Z129; physiological direction left-to-right; by similarity); Ddx39b (Q9Z1N5; by similarity); Nav2 (V9GX91; by similarity)
- Mycobacterium tuberculosis (strain ATCC 25618 / H37Rv): phoH2 (O53443; experimental; PMID:38386260); XPB (O53873; experimental; PMID:19199647, PMID:22615856); ruvX (P9WGV7; physiological direction left-to-right; experimental; PMID:33933468); ruvB (P9WGW1; curator inference; PMID:22094465); deaD (P9WH05; by sequence model); rho (P9WHF3; experimental; PMID:20026069, PMID:25999346); recD (P9WHJ1; by sequence model); uvrD2 (P9WMP9); uvrD1 (P9WMQ1); recB (P9WMQ3; by sequence model); mfd (P9WMQ5; experimental; PMID:21559463); recG (P9WMQ7; experimental; PMID:22628485, PMID:23438087, PMID:24169816); dnaB (P9WMR3; experimental; PMID:24387047); dinG (P9WMR5; by similarity); ctpI (P9WPS5); ctpG (P9WPS7); ctpF (P9WPS9); ctpJ (P9WPT7); ctpB (P9WPT9); ettA (P9WQK3; experimental; PMID:29101040)
- Mycobacteroides abscessus (strain ATCC 19977 / DSM 44196 / CCUG 20993 / CIP 104536 / JCM 13569 / NCTC 13031 / TMC 1543 / L948) (Mycobacterium abscessus): MAB_2355c (B1MB15; experimental; PMID:34097497)
- Mycolicibacterium smegmatis (strain ATCC 700084 / mc(2)155) (Mycobacterium smegmatis): recD (A0QS28; by sequence model); recB (A0QS29; by sequence model); lhr (A0QT91; experimental; PMID:23549043, PMID:29165676); ruvB (A0QWH6; by sequence model); phoH2 (A0R2V5; experimental; PMID:25999286); sftH (A0R5E2; experimental; PMID:22641846)
- Mycoplasmoides genitalium (strain ATCC 33530 / DSM 19775 / NCTC 10195 / G37) (Mycoplasma genitalium): pacL (P47317); dnaB (P47340; by similarity); pcrA (P47486; experimental; PMID:23894687); MG425 (P47664); MG308 (P52271); ruvB (Q49425; experimental; PMID:21949077, PMID:22666500)
- Mycoplasmoides pneumoniae (strain ATCC 15531 / DSM 23978 / CIP 103766 / NBRC 14401 / NCTC 10119 / FH) (Mycoplasma pneumoniae): pcrAs (A0A0H3DK98; experimental; PMID:23894687); ruvB (A0A0H3DN66; experimental; PMID:21949077)
- Mycoplasmoides pneumoniae (strain ATCC 29342 / M129 / Subtype 1) (Mycoplasma pneumoniae): MPN_623 (P75172); ruvB (P75242; by sequence model); MPN_443 (P75335); pcrA (P75437; experimental; PMID:23894687); pcrAs (P75438; experimental; PMID:23894687); dnaB (P75539; by similarity); pacL (P78036)
- Nanoarchaeum equitans (strain Kin4-M): rgyB (Q74M79; experimental; PMID:20929866)
- Neisseria gonorrhoeae (strain ATCC 700825 / FA 1090): priA (Q5F6V8; experimental; PMID:21861872, PMID:23193948); ruvB (Q5F8L2; by sequence model)
- Neurospora crassa (strain ATCC 24698 / 74-OR23-1A / CBS 708.71 / DSM 1257 / FGSC 987): chl1 (A7UXD4; by similarity); drh-11 (P0C2N8); grp78 (P78695; by similarity); act (P78711; by similarity); cyt-19 (Q1K8F7; experimental; PMID:25002474); tif-1 (Q7RV88); mus-52 (Q7RX73); dbp-8 (Q7RYZ7); dbp-4 (Q7RZ35); mak-5 (Q7RZH4); crf1-1 (Q7S133; by similarity); mus-41 (Q7S1P9; physiological direction left-to-right; by similarity); has-1 (Q7S2N9); drh-10 (Q7S5D9); dbp-3 (Q7S5R1); dbp-9 (Q7S6F3); dbp-7 (Q7S873); dbp-10 (Q7S9J4); mus-51 (Q7SA95); drh-1 (Q7SBC6); drh-15 (Q7SBR1); mph1 (Q7SDF3; by similarity); prp-28 (Q7SEL0); drh-16 (Q7SFC8); pex-6 (Q7SGP2; physiological direction left-to-right; by similarity); prp-5 (Q7SH33); crf2-1 (Q872I5; by similarity); hel-2 (Q873C7); spb-4 (Q873H9; by similarity); hel-1 (Q8WZS3); dbp-5 (Q8X0X2); prd-6 (Q9HEH1; by similarity); drh-9 (Q9P6U9); fal-1 (Q9P735)
- Nitratiruptor phage NrS-1: 28 (M5AAG8; experimental; PMID:32016421)
- Oryza sativa subsp. indica (Rice): RH10 (A2XKG2; experimental; PMID:26848586); ACT1 (A2XLF2; by similarity); ACT3 (A2XNS1; by similarity); OsI_016050 (A2XVF7); OsI_028228 (A2YV85); MCM5 (B8AEH3); MCM8 (B8AZ14; by similarity); MCM3 (B8AZ99); MCM6 (B8AZX3); MCM9 (B8B406; by similarity); OsI_36121 (B8BKI8); MCM7 (B8BMI1); ACT2 (P0C539; by similarity); ACT7 (P0C542; by similarity); H0219H12.4 (Q01IJ3; by similarity)
- Oryza sativa subsp. japonica (Rice): RTEL1 (A0A0P0V4R0; curator inference); Os04g0510400 (A3AVH5); Os08g0416100 (A3BT52); ACT2 (A3C6D7; by similarity); RAD54 (A4PBL4; physiological direction left-to-right; by similarity); MER3 (B6DMK2; by similarity); MCM8 (B9FKM7; by similarity); ACT7 (P0C540; by similarity); Os06g0701100 (P35683); Os07g0517000 (Q0D622); Os07g0143700 (Q0D8N0); Os06g0602400 (Q0DB53); Os06g0535100 (Q0DBS1); Os06g0526600 (Q0DBU5); NSF (Q0DGP6; curator inference); MCM3 (Q0DHC4); RH17 (Q0DLB9; curator inference); Os03g0827700 (Q0DM51; curator inference); Os03g0108600 (Q0DVX2); Os02g0795900 (Q0DWT8); Os02g0221300 (Q0E2Q3); Os02g0201900 (Q0E2Z7); Os02g0150100 (Q0E3X4); Os12g0611200 (Q0ILZ4); Os12g0481100 (Q0INC5); Os08g0154200 (Q0J7Y8); Os01g0970600 (Q0JFN7); Os01g0618500 (Q0JL73); AIP1 (Q0JM17); Os10g0503700 (Q109G2); ACT3 (Q10AZ4; by similarity); SUV3 (Q10D00; experimental; PMID:23808500); ACT1 (Q10DV7; by similarity); EIF4A3B (Q10I26; curator inference); Os03g0308500 (Q10MH8); Os03g0219700 (Q10PV9); Os03g0158200 (Q10RI7); MCM7 (Q2QNM1); Os11g0599500 (Q2R1M8); MCM2 (Q2R482; curator inference); Os03g0708600 (Q53RK8); AIP2 (Q5JK84); MCM4 (Q5JKB0); Os01g0549400 (Q5JKF2); Os07g0647900 (Q5K5B6); Os01g0911100 (Q5N7W4); Os01g0197200 (Q5QMN3); EIF4A3A (Q5VNM3; curator inference); Os01g0172200 (Q5VQL1); Os01g0184500 (Q5VRY0); Os06g0697200 (Q5Z6G5); Os01g0618400 (Q5ZBH5); CHR719 (Q60EX7; curator inference); Os09g0520700 (Q650T9); MCM9 (Q69QA6; by similarity); Os03g0728800 (Q6ATJ8); Os05g0235800 (Q6F353); Os09g0383400 (Q6H601); Os02g0641800 (Q6H7S2); Os02g0636300 (Q6H874); Os02g0826100 (Q6K7R9); MCM5 (Q6KAJ4); Os07g0301200 (Q6YS30); Os02g0146600 (Q6Z2Z4); PL10B (Q6Z4K6); PL10A (Q75HJ0); KU80 (Q75IP6); Os01g0164500 (Q761Z9); KU70 (Q7F1M0); LOC_Os04g38630 (Q7X745; by similarity); Os04g0533000 (Q7XMK8); RH10 (Q7Y183; by similarity); Os03g0802700 (Q84T03); Os08g0159900 (Q84UQ1); Os07g0633500 (Q8L4E9)
- Paramagnetospirillum magneticum (strain ATCC 700264 / AMB-1) (Magnetospirillum magneticum): mamK-like (P0DSO6; experimental; PMID:24957623); ruvB (Q2W2A5; by sequence model); mamK (Q2W8Q6; experimental; PMID:23204522, PMID:24957623)
- Phytophthora infestans (strain T30-4) (Potato late blight agent): TEF3 (D0MYB4; experimental; PMID:29300771)
- Plasmodium berghei (strain Anka): BIP (A0A509AJG0; by similarity); SufC (A0A509AN56; physiological direction left-to-right; by similarity); ACT2 (Q4YU79; experimental; PMID:24743229, PMID:31199804); ACT1 (Q4Z1L3; experimental; PMID:24743229)
- Plasmodium falciparum (isolate 3D7): PFF0285c (C6KSQ6; by similarity); ORC5 (O96237; experimental; PMID:18554328); PFA_0530c (Q8I236; by sequence model); MyoB (Q8I465; experimental; PMID:36273584); ACT1 (Q8I4X0; experimental; PMID:24743229, PMID:31199804); ORC1 (Q8I615; experimental; PMID:16216221, PMID:19633266); DDX31 (Q8IBN8; physiological direction left-to-right; experimental; PMID:31872112); MyoA (Q8IDR3; experimental; PMID:31337750, PMID:33046215, PMID:37308472); SufC (Q8ILW0; physiological direction left-to-right; experimental; PMID:21722645, PMID:28695709); ACT2 (Q8ILW9; by similarity); PREX (Q8ILY1; curator inference; PMID:15926203, PMID:24267922)
- Pseudomonas putida (strain ATCC 47054 / DSM 6125 / CFBP 8728 / NCIMB 11950 / KT2440): rhlB (Q88NB7; by sequence model); ruvB (Q88NJ0; by sequence model); PP_1103 (Q88NV1; experimental; PMID:30224353)
- Psychrobacter sp. (strain PRwf-1): ruvB (A5WFF6; by sequence model); pif1 (A5WFR0; experimental; PMID:23657261)
- Pyrobaculum calidifontis (strain DSM 21063 / JCM 11548 / VA1): hel308 (A3MSA1; by sequence model); cren-1 (A3MWN5; experimental; PMID:21414041)
- Pyrococcus abyssi (strain GE5 / Orsay): rgy (Q9UZ86; by sequence model); PYRAB11420 (Q9UZK4; experimental; PMID:24823650); hel308 (Q9V0A9; by sequence model); pan (Q9V287; physiological direction left-to-right; by sequence model)
- Pyrococcus furiosus (strain ATCC 43587 / DSM 3638 / JCM 8422 / Vc1): hel308 (O73946; experimental; PMID:16436047); radA (O74036; experimental; PMID:10903318); rgy (P95479; by sequence model); herA (Q8U1P0; experimental; PMID:18957200); PF1134 (Q8U1S1; by sequence model); pan (Q8U4H3; physiological direction left-to-right; by sequence model)
- Rattus norvegicus (Rat): Fignl2 (A0A8I6AGW3; by similarity); Rhot1 (A1L1L6; physiological direction left-to-right; by similarity); Smarcal1 (B4F769; physiological direction left-to-right; by similarity); Smarcad1 (D3Z9Z9; physiological direction left-to-right; by similarity); Chd6 (D3ZA12; by similarity); Chd5 (D3ZD32; by similarity); Dna2 (D3ZG52; by similarity); Mcm8 (D3ZVK1; by similarity); Afg2b (D4A2B7; by similarity); Dhx36 (D4A2Z8; by similarity); Nlrp3 (D4A523; physiological direction left-to-right; by similarity); Recql5 (D4ACP5; by similarity); Snrnp200 (F1LNJ2; by similarity); Ascc3 (F1LPQ2; by similarity); Mcm9 (F1M5F3; by similarity); Get3 (G3V9T7; by similarity); Entpd2 (O35795; physiological direction left-to-right; experimental; PMID:10231370, PMID:11229804, PMID:15362980, PMID:23830739, PMID:9364474); Hspa5 (P06761; by similarity); Alpl (P08289; physiological direction left-to-right; by similarity); Tcp1 (P28480; by similarity); Cftr (P34158; physiological direction left-to-right; by similarity); Vcp (P46462; by similarity); Hspa9 (P48721; physiological direction left-to-right; by similarity); Pex6 (P54777; physiological direction left-to-right; by similarity); Kif5c (P56536; experimental; PMID:27452403); Ruvbl1 (P60123; physiological direction left-to-right; by similarity); Actb (P60711; by similarity); Acta2 (P62738; by similarity); Hspa8 (P63018; by similarity); Actg1 (P63259; by similarity); Actg2 (P63269; by similarity); Actc1 (P68035; by similarity); Acta1 (P68136; by similarity); Atrx (P70486; by similarity); Hsp90aa1 (P82995; by similarity); Entpd1 (P97687; physiological direction left-to-right; experimental; PMID:22100451, PMID:9221928, PMID:9364474); Pif1 (Q1HG60; by sequence model); Ddx21 (Q3B8Q1; physiological direction left-to-right; by similarity); Eif4a3 (Q3B8Q2; by similarity); Atad3a (Q3KRE0; physiological direction left-to-right; by similarity); Tdrd9 (Q3MHU3; by similarity); Ercc3 (Q4G005; by similarity); Dhx30 (Q5BJS0; by similarity); Entpd8 (Q5DRK1; physiological direction left-to-right; experimental; PMID:17095758); Ak6 (Q5EB68; by sequence model); Supv3l1 (Q5EBA1; by similarity); Rtel1 (Q5RJZ1; by sequence model); Eif4a2 (Q5RKI1); Ddx39a (Q5U216); Clpx (Q5U2U0; physiological direction left-to-right; by similarity); Paat (Q5XI46; physiological direction left-to-right; by similarity); Dhx40 (Q5XI69); Cct2 (Q5XIM9; by similarity); Mcm6 (Q62724; physiological direction left-to-right; by similarity); Ddx46 (Q62780); Ddx39b (Q63413; by similarity); Ddx4 (Q64060; by similarity); Ddx1 (Q641Y8; physiological direction left-to-right; by similarity); Smpdl3a (Q641Z7; physiological direction left-to-right; by similarity); Hsp90b1 (Q66HD0; physiological direction left-to-right; by similarity); Ddx59 (Q66HG7); Cct5 (Q68FQ0; by similarity); Tor1a (Q68G38); Recql (Q6AYJ1; physiological direction left-to-right; by similarity); Fignl1 (Q6GX84; by similarity); Cct3 (Q6P502; by similarity); Vps4a (Q793F9; by similarity); Cct4 (Q7TPB1; by similarity); Rhot2 (Q7TSA0; physiological direction left-to-right; by similarity); Spg7 (Q7TT47; physiological direction left-to-right; by similarity); Wrnip1 (Q8CG07; by similarity); Smarca4 (Q8K1P7; physiological direction left-to-right; by similarity); Lonp1 (Q924S5; physiological direction left-to-right; by similarity); Yme1l1 (Q925S8; physiological direction left-to-right; by similarity); Ddx52 (Q99PT0); Ighmbp2 (Q9EQN5; by similarity); Rad50 (Q9JIL8; by similarity); Chd8 (Q9JIX5; by sequence model); Nsf (Q9QUL6); Ddx25 (Q9QY16); Myo5a (Q9QYF3; physiological direction left-to-right; by similarity); Clpb (Q9WTT2; by similarity)
- Reovirus type 3 (strain Dearing) (T3D) (Mammalian orthoreovirus 3): L3 (P15024; experimental; PMID:9218469)
- Saccharolobus islandicus (strain REY15A) (Sulfolobus islandicus): hel308 (F0NDL2; experimental; PMID:29846688); MCM (F0NF15; experimental; PMID:27821767); pina (F0NID4; experimental; PMID:28238763)
- Saccharolobus solfataricus (strain 98/2) (Sulfolobus solfataricus): hel308 (D0KN27; experimental)
- Saccharolobus solfataricus (strain ATCC 35092 / DSM 1617 / JCM 11322 / P2) (Sulfolobus solfataricus): SSO0112 (P95949; experimental; PMID:17683280, PMID:22722926); hel308 (Q97VY9; by sequence model); herA (Q97WG8; experimental; PMID:22135300, PMID:25420454); rgy2 (Q97ZF5; by sequence model); SSO0461 (Q97ZW3; by sequence model); rgy1 (Q97ZZ8; by sequence model); pan (Q980M1; physiological direction left-to-right; by sequence model); cdc6-2 (Q9UXF8; experimental; PMID:12966100); MCM (Q9UXG1; experimental; PMID:11821426, PMID:12966100, PMID:16116441, PMID:17964268, PMID:19073923)
- Saccharomyces cerevisiae (strain ATCC 204508 / S288c) (Baker's yeast): DED1 (P06634); RAD3 (P06839; experimental; PMID:2827162, PMID:2846277, PMID:2957691, PMID:25775526); PIF1 (P07271; experimental; PMID:1849081, PMID:23446274, PMID:23596008, PMID:8253734); SSC1 (P0CS90; by similarity); TIF1 (P10081; experimental; PMID:12535527, PMID:1502180); SSB1 (P11484; experimental; PMID:9860955); RAD50 (P12753; by similarity); SRS2 (P12954); MSS116 (P15424); PRP16 (P15938); KAR2 (P16474; by similarity); YEF3 (P16521; experimental; PMID:29300771, PMID:6456269, PMID:7657623, PMID:7957240, PMID:8599608); KAR3 (P17119; physiological direction left-to-right; experimental; PMID:11387196, PMID:17382884, PMID:22734002, PMID:9859995); PRP2 (P20095); DBP3 (P20447); HCA4 (P20448); DBP5 (P20449); PRP5 (P21372); SNF2 (P22082; physiological direction left-to-right; by similarity); CHL1 (P22516; curator inference; PMID:10931920); PRP28 (P23394); PEX1 (P24004; physiological direction left-to-right; experimental; PMID:26066397, PMID:26170309, PMID:29321502); MCM3 (P24279); PRP22 (P24384; experimental; PMID:23096351); DBP2 (P24783; physiological direction left-to-right; experimental; PMID:22679025, PMID:23721653); DBP1 (P24784); DMC1 (P25453; physiological direction left-to-right; experimental; PMID:11551925, PMID:22955832, PMID:23769192); RAD51 (P25454; physiological direction left-to-right; experimental; PMID:20371520, PMID:22955832, PMID:8066464); CDC48 (P25694; experimental; PMID:21454554); SPB4 (P25808; experimental; PMID:2408148); MCM2 (P29469); MCM5 (P29496); MCM4 (P30665); NAM7 (P30771; experimental; PMID:30218034, PMID:7489520); FUN30 (P31380; experimental; PMID:20075079); SUV3 (P32580); STH1 (P32597); BRR2 (P32639; experimental; PMID:19098916, PMID:19525970, PMID:19716790); ECM32 (P32644); CHD1 (P32657; experimental; PMID:33174727); AFG2 (P32794; experimental; PMID:12006565, PMID:23185031, PMID:24371142); YKU70 (P32807); BCS1 (P32839; physiological direction left-to-right; experimental; PMID:10508156); RAD5 (P32849; physiological direction left-to-right; experimental; PMID:17936713, PMID:7961763); RAD54 (P32863; physiological direction left-to-right; experimental; PMID:32502392); DRS1 (P32892); PEX6 (P33760; physiological direction left-to-right; experimental; PMID:26066397, PMID:26170309, PMID:29321502); HCS1 (P34243; experimental; PMID:8257676, PMID:8384485, PMID:9341217, PMID:9341218); SGS1 (P35187; experimental; PMID:10198430, PMID:9545297); SKI2 (P35207); DHR2 (P36009); LHS1 (P36016); DBP7 (P36120); RDH54 (P38086; experimental; PMID:10970884); MAK5 (P38112); MCM7 (P38132; physiological direction left-to-right; by similarity); RRP3 (P38712; experimental; PMID:18975973, PMID:23153376, PMID:8774901); DBP8 (P38719); RRM3 (P38766; experimental; PMID:12050116); DNA2 (P38859; experimental; PMID:7644470, PMID:9756935); DHH1 (P39517; curator inference); AFG3 (P39925; physiological direction left-to-right; experimental; PMID:17245427, PMID:8681382); ARB1 (P40024; physiological direction left-to-right; experimental; PMID:16260602, PMID:31189955); SSB2 (P40150; by similarity); YTA12 (P40341; physiological direction left-to-right; experimental; PMID:17245427, PMID:8681382); RAD26 (P40352; experimental; PMID:8702468); MPH1 (P40562; experimental; PMID:15634678); ROK1 (P45818); MTR4 (P47047); HFM1 (P51979; experimental; PMID:11376001, PMID:11971962, PMID:12039965); MCM6 (P53091); INO80 (P53115; experimental; PMID:10952318); PRP43 (P53131); MRH4 (P53166); SLH1 (P53327; curator inference; PMID:28757607, PMID:30893611, PMID:32203490); DBP6 (P53734); HEF3 (P53978; experimental; PMID:9544245); ACT1 (P60010; curator inference; PMID:12732734); SEN1 (Q00416; experimental; PMID:26198638, PMID:36864660); SSL2 (Q00578; experimental; PMID:25775526, PMID:8202161); HAS1 (Q03532); RVB1 (Q03940); ECM16 (Q04217); YKU80 (Q04437); SWR1 (Q05471; curator inference; PMID:14645854); HRQ1 (Q05549; experimental; PMID:23026052); SSQ1 (Q05931; experimental; PMID:16431909, PMID:26545917); DBP9 (Q06218); IRC20 (Q06554; physiological direction left-to-right; experimental; PMID:33202365); YLR419W (Q06698); SUB2 (Q07478); ULS1 (Q08562; physiological direction left-to-right; by similarity); HMI1 (Q12039); FAP7 (Q12055; experimental; PMID:22770215, PMID:24823650); FAL1 (Q12099); RIO1 (Q12196; by similarity); DBP10 (Q12389); RVB2 (Q12464); YPK9 (Q12697)
- Schizosaccharomyces pombe (strain 972 / ATCC 24843) (Fission yeast): ded1 (O13370); mss116 (O13622); swr1 (O13682; by similarity); rrp1 (O13762; physiological direction left-to-right; experimental; PMID:34157114); pex6 (O13764; physiological direction left-to-right; by similarity); ptr8 (O13768; curator inference; PMID:15937491); uap56 (O13792); hrq1 (O13983; experimental; PMID:22064477); cta5 (O14022); abo1 (O14114; physiological direction left-to-right; experimental; PMID:31848341); hrp3 (O14139; by similarity); chl1 (O14147; by similarity); ino80 (O14148; by similarity); dmc1 (O42634; physiological direction left-to-right; experimental; PMID:15899844); prp22 (O42643); rio1 (O42650; by similarity); fft3 (O42861; experimental; PMID:18422602); prp43 (O42945); afg2 (O60058; by similarity); rqt2 (O60072; by similarity); dbp9 (O60080); dbp7 (O60173); rrp2 (O60177; physiological direction left-to-right; curator inference; PMID:28552615); mrh5 (O74356); mak5 (O74393); SPCC1672.11c (O74431); hrr1 (O74465); spb4 (O74764; by similarity); fft2 (O74842); pex1 (O74941; physiological direction left-to-right; by similarity); mcm7 (O75001; physiological direction left-to-right; by similarity); hcs1 (O94247; by similarity); pku70 (O94395); snf22 (O94421; physiological direction left-to-right; by similarity); suv3 (O94445); tef3 (O94489; by similarity); ucp12 (O94536); rvb2 (O94692); tlh1 (P0CT33); act1 (P10989; by similarity); ssc1 (P22774; experimental; PMID:26545917); dbp2 (P24782); rad15 (P26659; by similarity); mcm4 (P29458); mcm3 (P30666); rad51 (P36601; physiological direction left-to-right; experimental; PMID:15899844); bip1 (P36604; by similarity); rad8 (P36607; physiological direction left-to-right; by similarity); mcm2 (P40377); mcm5 (P41389); rhp54 (P41410; physiological direction left-to-right; by similarity); tif1 (P47943); mcm6 (P49731); fft1 (P87114); prh1 (Q03319); ste13 (Q09181); dbp10 (Q09719); dbp5 (Q09747); rdh54 (Q09772; by similarity); rok1 (Q09775); vps4 (Q09803); rqh1 (Q09811); upf1 (Q09820; by similarity); ddx27 (Q09903); has1 (Q09916); tif412 (Q10055); SPAC1F5.06 (Q10061); dbp3 (Q10202); srs2 (Q10213); sks2 (Q10284; by similarity); cdc28 (Q10752); tlh2 (Q1RKN3); dbp6 (Q76PD3); sen1 (Q92355; experimental; PMID:10545196); abo2 (Q9C0W2; physiological direction left-to-right; by similarity); rvb1 (Q9C0X6); SPAPB1A10.06c (Q9HDY4); SPAC20H4.09 (Q9HE06); fml2 (Q9HE09; by similarity); yta12 (Q9HGM3; physiological direction left-to-right; by similarity); dbp8 (Q9HGM5); pku80 (Q9HGM8); cdc48 (Q9P3A7; by similarity); rrp3 (Q9P6N8; by similarity); SPAC644.07 (Q9P6Q3; physiological direction left-to-right; by similarity); prp16 (Q9P774); mit1 (Q9P793; by similarity); prp11 (Q9P7C7; physiological direction left-to-right; curator inference; PMID:14713954); dna2 (Q9URU2; by similarity); klp2 (Q9US03; physiological direction left-to-right; by similarity); hrp1 (Q9US25; experimental; PMID:10756203); fbh1 (Q9USU3); fml1 (Q9UT23; experimental; PMID:22844101); brr2 (Q9UT24); rad50 (Q9UTJ8; by similarity); irc20 (Q9UTL9; physiological direction left-to-right; by similarity); snf21 (Q9UTN6; physiological direction left-to-right; by similarity); dbp4 (Q9UTP9); fap7 (Q9UU88; by sequence model); pfh1 (Q9UUA2; experimental; PMID:12058079, PMID:12409464, PMID:15302919); prp28 (Q9Y7T7)
- Semliki forest virus (SFV): (P08411; experimental; PMID:10217401)
- Severe acute respiratory syndrome coronavirus (SARS-CoV): rep (P0C6X7; experimental; PMID:22615777)
- Staphylococcus aureus (strain N315): pcrA (P64319); recG (P64325; by similarity); ruvB (P66758; by sequence model); cshA (Q7A4G0; by sequence model); SA1684 (Q7A4T2; experimental; PMID:33955674); addA (Q7A6H4; by sequence model); mfd (Q7A7B2; by sequence model)
- Staphylococcus aureus (strain NCTC 8325 / PS 47): recG (O50581; by similarity); cshA (Q2FWH5; experimental; PMID:23229022); ruvB (Q2FXT4; by sequence model); cshB (Q2FY15; by sequence model); addA (Q2FZT5; by sequence model); mfd (Q2G0R8; by sequence model); dnaA (Q2G2H5; experimental; PMID:19841480); pcrA (Q53727)
- Streptococcus pneumoniae serotype 2 (strain D39 / NCTC 7466): ftsE (A0A0H2ZM82; experimental; PMID:27167971); addA (Q04KF8; by sequence model); ruvB (Q04MI9; by sequence model)
- Streptococcus thermophilus: cas3 (F2XG53; experimental; PMID:21343909)
- Streptococcus thermophilus (strain ATCC BAA-250 / LMG 18311): ruvB (Q5M2B1; experimental; PMID:36002576); addA (Q5M2T7; by sequence model)
- Streptomyces lividans: rho (P52157; experimental; PMID:8702978)
- Sulfolobus acidocaldarius (strain ATCC 33909 / DSM 639 / JCM 8929 / NBRC 15157 / NCIMB 11770): herA (F2Z5Z6; experimental; PMID:14990749); rgy2 (P0DW67; by similarity); rgy1 (Q08582; experimental; PMID:3038879); pina (Q4J8K8; by similarity); Saci_1500 (Q4J8R1; curator inference; PMID:26148716); flaI (Q4J9L0; physiological direction left-to-right; experimental; PMID:21506936, PMID:23416110); MCM (Q4JAB7; by similarity); hel308 (Q4JC00; by sequence model); xpd (Q4JC68; experimental; PMID:16973432, PMID:18510924)
- Sulfurisphaera tokodaii (strain DSM 16993 / JCM 10545 / NBRC 100140 / 7) (Sulfolobus tokodaii): herA (Q96YR7; experimental; PMID:18243819); xpb2 (Q970I2; experimental; PMID:21132514, PMID:32374860, PMID:32986831); rgy1 (Q971T7; by sequence model); xpb1 (Q971U1; experimental; PMID:21132514); hel308 (Q974S1; experimental; PMID:18296528); rgy2 (Q975P6; by sequence model); pan (Q975U2; physiological direction left-to-right; by sequence model); STK_01760 (Q976L5; by sequence model)
- Sus scrofa (Pig): EIF4A3 (A6M931; by similarity); HSP90AA1 (O02705; by similarity); VCP (P03974; by similarity); HSPA5 (P34935; by similarity); ACTA1 (P68137; experimental; PMID:24743229); DDX39B (Q29024; by similarity); CCT3 (Q29068; by similarity); HSP90B1 (Q29092; physiological direction left-to-right; by similarity); CCT6 (Q29236; by similarity); DDX4 (Q6GWX0; by similarity); CFTR (Q6PQZ2; physiological direction left-to-right; by similarity); ACTB (Q6QAQ1; by similarity); DHX16 (Q767K6); RHOT2 (Q864R5; physiological direction left-to-right; by similarity); RIGI (Q9GLV6; physiological direction left-to-right; by similarity); ENTPD1 (Q9MYU4; physiological direction left-to-right; experimental; PMID:10866813)
- Synechococcus elongatus (strain ATCC 33912 / PCC 7942 / FACHB-805) (Anacystis nidulans R2): ruvB (Q31Q03; by sequence model); kaiC (Q79PF4; physiological direction left-to-right and right-to-left; experimental; PMID:17901204, PMID:26113637, PMID:34618577, PMID:35427168, PMID:31767776); mcdA (Q8GJM5; experimental; PMID:30520729)
- Synechocystis sp. (strain ATCC 27184 / PCC 6803 / Kazusa): pma1 (P37367); recQ (P73421; by similarity); kaiC2 (P73860; curator inference); priA (P74397; by sequence model); kaiC3 (P74503; physiological direction left-to-right; experimental; PMID:31767776); kaiC1 (P74646; by sequence model); dnaB (Q55418; by similarity); recG (Q55681; by similarity); mfd (Q55750; by sequence model); crhR (Q55804; experimental; PMID:15542859); ruvB (Q57396; by sequence model)
- Thermobispora bispora (strain ATCC 19993 / DSM 43833 / CBS 139.67 / JCM 10125 / KCTC 9307 / NBRC 14880 / R51): phoH2 (D6Y851; experimental; PMID:25999286)
- Thermochaetoides thermophila (strain DSM 1495 / CBS 144.50 / DAOM 24625 / IMI 039719) (Chaetomium thermophilum): CTHT_0021480 (G0S3J5; experimental; PMID:24948609); SSB1 (G0SCU5; by similarity); DBP2 (G0SFM2; by similarity); RAD50 (G0SHW7; experimental; PMID:36577401)
- Thermoplasma acidophilum (strain ATCC 25905 / DSM 1728 / JCM 9062 / NBRC 15155 / AMRC-C165): rio1 (Q03021; by similarity); hel308 (Q9HJX7; by sequence model); Ta0570 (Q9HKM7; by sequence model); Ta0057 (Q9HM14; experimental; PMID:22081108)

Enzyme classification: EC 3.6.4.10, non-chaperonin molecular chaperone ATPase; EC 3.6.4.12, DNA helicase; EC 3.6.4.13, RNA helicase; EC 3.6.4.6, vesicle-fusing ATPase; EC 3.6.4.7, peroxisome-assembly ATPase; EC 5.6.2.3, DNA 5'-3' helicase; EC 5.6.2.4, DNA 3'-5' helicase; EC 5.6.2.5, RNA 5'-3' helicase; EC 5.6.2.6, RNA 3'-5' helicase
Gene Ontology function: GO:0016887 ATP hydrolysis activity
Cross-references: EcoCyc ATPASE-RXN; MetaCyc ATPASE-RXN; KEGG R00086
Comment: Possibly: RHEA:13065 part of RHEA:20988
Rhea entry RHEA:13065. (part 2 of 7)
